MNXR119358: CotB3

Reaction: cyclooctat-9-ene-5,7-diol (MNXM148175) + Acceptor (MNXM8975) + H2O (WATER) = a reduced two electron carrier (MNXM36) + cyclooctat-9-en-7-ol (MNXM728776) + O2 (MNXM735438)
Not balanced or not checked.
EC numbers: 1.14.99.61 (cyclooctat-9-en-7-ol 5-monooxygenase)

The same reaction in each source database:
- MetaCyc RXN-15431 (CotB3): cyclooctat-9-en-7-ol + dioxygen + a reduced two electron carrier => cyclooctat-9-en-5,7-diol + H2O + an oxidized electron carrier
- ModelSEED rxn46013 (CotB3): O2 + Donor-H2 + cyclooctat-9-en-7-ol = H2O + Acceptor + cyclooctat-9-en-5,7-diol
